Receptor: SLC7A5
Organism: Homo sapiens
Protein name: Large neutral amino acids transporter small subunit 1

Ligands in cell-cell communication lists:
1. L-Glutamine: listed by MEBOCOST; metabolite transporter; PMID 33953707, 30671766, 26724577, 33505538
2. L-Histidine: listed by MEBOCOST; metabolite transporter; PMID 32377929
3. L-Leucine: listed by MEBOCOST; metabolite transporter; PMID 33953707
4. L-Methionine: listed by MEBOCOST; metabolite transporter; PMID 32377929
5. L-Phenylalanine: listed by MEBOCOST; metabolite transporter; PMID 32377929
6. L-Tyrosine: listed by MEBOCOST; metabolite transporter; PMID 32377929